Organism: Candida albicans (strain SC5314 / ATCC MYA-2876) (Yeast)

Sub-pathway: protein N(6)-(lipoyl)lysine from octanoyl-[acyl-carrier-protein]
Step 2 of 2: Lipoyl synthase, mitochondrial, gene LAB5 (CAALFM_C402290WA), UniProt P0CH67, EC 2.8.1.8
  [[Fe-S] cluster scaffold protein carrying a second [4Fe-4S](2+) cluster] + N(6)-octanoyl-L-lysyl-[protein] + 2 oxidized [2Fe-2S]-[ferredoxin] + 2 S-adenosyl-L-methionine + 4 H(+) = [[Fe-S] cluster scaffold protein] + N(6)-[(R)-dihydrolipoyl]-L-lysyl-[protein] + 4 Fe(3+) + 2 hydrogen sulfide + 2 5'-deoxyadenosine + 2 L-methionine + 2 reduced [2Fe-2S]-[ferredoxin] [RHEA:16585]
  Cofactors: [4Fe-4S] cluster
  Location: Mitochondrion
  Function: Catalyzes the radical-mediated insertion of two sulfur atoms into the C-6 and C-8 positions of the octanoyl moiety bound to the lipoyl domains of lipoate-dependent enzymes, thereby converting the octanoylated domains into lipoylated derivatives.
  Evidence for the pathway: by sequence model

Pathway: protein lipoylation via endogenous pathway (protein modification) in Candida albicans (strain SC5314 / ATCC MYA-2876) (Yeast).
